Polypeptide chain elongation in Aliivibrio fischeri (strain ATCC 700601 / ES114) (Vibrio fischeri)

Class: Protein biosynthesis

Member: Elongation factor P, gene efp (VF_2338), UniProt Q5E2B3
  Location: Cytoplasm
  Function: Involved in peptide bond synthesis. Alleviates ribosome stalling that occurs when 3 or more consecutive Pro residues or the sequence PPG is present in a protein, possibly by augmenting the peptidyl transferase activity of the ribosome. Modification of Lys-34 is required for alleviation.
  Evidence for the pathway: by sequence model
Member: Elongation factor protein EfpL, gene efpL (VF_1272), UniProt Q5E5C9
  Location: Cytoplasm
  Function: Involved in peptide bond synthesis. Alleviates ribosome stalling at di-proline-containing sequences; in rare cases stalled nascent peptides lacking di-Pro can also be rescued.
  Evidence for the pathway: by sequence model
